Drug: Cadonilimab (USAN/INN)
KEGG drug D12190

Properties:
  Formula: C8772H13504N2384O2768S62
  Exact mass: 198513.1897
  Mol weight: 198635.54
  Type: Peptide Bispecific antibody
  Sequence: (Heavy chain) EVQLVESGGG LVQPGGSLRL SCAASGFAFS SYDMSWVRQA PGKGLDWVAT ISGGGRYTYY PDSVKGRFTI SRDNSKNNLY LQMNSLRAED TALYYCANRY GEAWFAYWGQ GTLVTVSSAS TKGPSVFPLA PSSKSTSGGT AALGCLVKDY FPEPVTVSWN SGALTSGVHT FPAVLQSSGL YSLSSVVTVP SSSLGTQTYI CNVNHKPSNT KVDKKVEPKS CDKTHTCPPC PAPEAAGAPS VFLFPPKPKD TLMISRTPEV TCVVVDVSHE DPEVKFNWYV DGVEVHNAKT KPREEQYNST YRVVSVLTVL HQDWLNGKEY KCKVSNKALP APIEKTISKA KGQPREPQVY TLPPSRDELT KNQVSLTCLV KGFYPSDIAV EWESNGQPEN NYKTTPPVLD SDGSFFLYSK LTVDKSRWQQ GNVFSCSVMH EALHNHYTQK SLSLSPGKGG GGSGGGGSGG GGSGGGGSQV QLVESGAEVK KPGASVKVSC KASGYSFTGY TMNWVRQAPG QCLEWIGLIN PYNNITNYAQ KFQGRVTFTV DTSISTAYME LSRLRSDDTG VYFCARLDYR SYWGQGTLVT VSAGGGGSGG GGSGGGGSGG GGSQAVVTQE PSLTVSPGGT VTLTCGSSTG AVTTSNFPNW VQQKPGQAPR SLIGGTNNKA SWTPARFSGS LLGGKAALTI SGAQPEDEAE YYCALWYSNH WVFGCGTKLT VLR (Light chain) DIQMTQSPSS MSASVGDRVT FTCRASQDIN TYLSWFQQKP GKSPKTLIYR ANRLVSGVPS RFSGSGSGQD YTLTISSLQP EDMATYYCLQ YDEFPLTFGA GTKLELKRTV AAPSVFIFPP SDEQLKSGTA SVVCLLNNFY PREAKVQWKV DNALQSGNSQ ESVTEQDSKD STYSLSSTLT LSKADYEKHK VYACEVTHQG LSSPVTKSFN RGEC (Disulfide birde: H22-H96, H145-H201, H221-L214, H227-H'227, H230-H'230, H262-H322, H368-H426, H490-H564, H512-H705, H625-H693, H'22-H'96, H'145-H'201, H'221-L'214, H'262-H'322, H'368-H'426, H'490-H'564, H'512-H'705, H'625-H'693, L23-L88, L134-L194, L'23-L'88, L'134-L'194)

Efficacy:
  Antineoplastic, Immune checkpoint inhibitor

Targets:
  PDCD1 (PD1, CD279)
  CTLA4 (CD152)

Pathways of the targets:
  Cell adhesion molecules (hsa04514)
  T cell receptor signaling pathway (hsa04660)
  PD-L1 expression and PD-1 checkpoint pathway in cancer (hsa05235)

Class:
  Antineoplastic
  DG02938  Immune checkpoint inhibitor

Classification:
  Drug groups > Antineoplastic > DG02938  Immune checkpoint inhibitor
  Target-based classification of drugs > Cell surface molecules and ligands > Other cell surface molecules > Immune checkpoints > CTLA4 (CD152)
  Target-based classification of drugs > Cell surface molecules and ligands > Other cell surface molecules > Immune checkpoints > PDCD1 (PD1, CD279)

Cross-references:
  CAS: 2394841-59-7
  PubChem: 497620603
